# Tlr9
Organism: Mus musculus
Protein name: Toll-like receptor 9

Ligands in cell-cell communication lists:
1. Hras (GTPase HRas): listed by Baccin 2020, Cain 2020, CellTalkDB, LIANA mouse consensus, OmniPath ligrecextra, Skelly 2018; membrane ligand; curators' verdict: not expressed; PMID 12867418
2. Hsp90b1 (Endoplasmin): listed by Cain 2020, CellTalkDB, LIANA mouse consensus, OmniPath ligrecextra; PMID 20865800, 17275357
3. Cd14 (Monocyte differentiation antigen CD14): listed by CellTalkDB, LIANA mouse consensus; PMID 21078886
4. Hmgb1 (High mobility group protein B1): listed by CellTalkDB, NicheNet v1; predicted; PMID 24267232
5. Mmp9 (Matrix metalloproteinase-9): listed by CellTalkDB, LIANA mouse consensus; PMID 23827939